Organism: Homo sapiens
Source: CORUM
Cell line: COS-7 cells
Purification: two hybrid; coimmunoprecipitation; gst pull down
Reference: PMID 12039952

Subunits (2):
- PRMT2 (protein arginine methyltransferase 2): Protein arginine N-methyltransferase 2
- ESR1 (estrogen receptor 1): Estrogen receptor

Complex: ESR1-PRMT2 complex
The presence of the ligand estrogen does not significantly affect the interaction between PRMT2 and estrogen receptor alpha (ESR1).
Functions: nucleus; response to estradiol; cellular response to hormone stimulus; positive regulation of DNA-templated transcription
Drugs: Using luciferase reporter gene experiments in CV-1 cells, it was shown that estradiol (E2) increases the activity of the ESR1-PRMT2 complex (PMID: 12039952).
